Organism: Homo sapiens

Regulation collected from pathway and interaction resources:
TP63 (Tumor protein 63) induces transcription of [this gene product] [ARACNe-GTEx, ExTRI, HOCOMOCO, TRRUST, DoRothEA confidence B; PMID 22364861, 22922031]
AR (Androgen receptor) regulates transcription of [this gene product] [HTRIdb; PMID 20610535]
ESR1 (Estrogen receptor) regulates transcription of [this gene product] [HTRIdb; PMID 18414489]
KLF4 (Krueppel-like factor 4) induces transcription of [this gene product] [TRRUST, DoRothEA confidence D; PMID 25228645]
MYC (Myc proto-oncogene protein) regulates transcription of [this gene product] [HTRIdb; PMID 18414489]

Intercellular roles and location: intracellular

Target: ZNF750
Identifier: Q32MQ0
Protein name: Zinc finger protein 750